Possible Homo sapiens genes, matched automatically to the figure's text: ANGPT1, ANGPT2, ANGPT4, AREG, BDNF, CSF1, EFNA1, EFNA2, EFNA3, EFNA4, EFNA5, EGF, EREG, FGF1, FGF10, FGF16, FGF17, FGF18, FGF19, FGF2, FGF20, FGF21, FGF22, FGF23, FGF3, FGF4, FGF5, FGF6, FGF7, FGF8, FGF9, FLT3LG, HGF, IGF1, IGF2, INS, KITLG, NGF, NTF3, NTF4, PDGFA, PDGFB, PDGFC, PDGFD, PGF, TGFA, VEGFA, VEGFB, VEGFC, VEGFD, KRAS, HRAS, NRAS, BRAF, RAF1, MAP2K7, MAP2K1, MAP2K2, EPHB2, MAPK1, MAPK3, ZHX2, ARAF

Caption: The Ras-Raf-MEK-ERK or MAPK pathway in normal cells, the effects of abnormal signaling, and the sites of actions of different inhibitor classes. Abbreviations: RAS: Rat sarcoma virus; RAF: rapidly accelerated fibrosarcoma; MEK: Mitogen-activated protein kinase; ERK: extracellular signal-regulated kinase; i: inhibitor. Figure made with Biorender.com
Paper: RAS/MAPK inhibition in pediatric gliomas. Anfal Jasem M Alshammari, et al. Neurooncol Adv. 2026 May;8(Suppl 2). PMC13123665, F1
Pathway figure: Ras-Raf-MEK-ERK or MAPK pathway in normal cells, the effects of abnormal signaling, and the sites of actions of different inhibitor classes
